H+-transporting two-sector ATPase (V-type) (EC 7.1.2.2): catalytic mechanism

The homing endonuclease from S. cerevisiae, PI-SceI is able to catalyse the specific cleavage of double stranded DNA in order to allow the incorporation of a mobile intron into the allele. This enables non-mendelian propagation of certain introns without harming the target allele, as the introns are spliced out before functional mRNA is produced. It belongs to a large family of endonucleases all with the sequence LADLIDADG, and contains two active sites to allow simultaneous cleavage of both strands of DNA. The homing endonucleases in general are highly specific, and PI-SceI thus recognises a 31 base pair DNA sequence as its substrate, the longest specific sequence for a DNA binding protein yet discovered. This entry covers the active site which cleaves the top strand, running 5' to 3'.
Reference protein: V-type proton ATPase catalytic subunit A, VMA1 (P17255) of Saccharomyces cerevisiae (strain ATCC 204508 / S288c) (Baker's yeast)
Reaction: hydron (CHEBI:15378) + water (CHEBI:15377) + ATP(4-) (CHEBI:30616) => 2 hydron (CHEBI:15378) + ADP(3-) (CHEBI:456216) + hydrogenphosphate (CHEBI:43474)

Catalytic residues:
- Gly716 (Gly433 in PDB 1lws chain A, CATH 2.170.16.10), main-N: electrostatic stabiliser
- Asn737 (Asn454 in PDB 1lws chain A, CATH 2.170.16.10): covalent catalysis
- Ile717 (Ile434 in PDB 1lws chain A, CATH 2.170.16.10), main-C: activator
- Lys686 (Lys403 in PDB 1lws chain A): proton shuttle (general acid/base)
- Thr361 (Thr78 in PDB 1lws chain A, CATH 2.170.16.10): electrostatic stabiliser
- Cys284 (Cys1 in PDB 1lws chain A, CATH 2.170.16.10): covalent catalysis
- His362 (His79 in PDB 1lws chain A, CATH 2.170.16.10): proton shuttle (general acid/base)
- Asn359 (Asn76 in PDB 1lws chain A, CATH 2.170.16.10): electrostatic stabiliser
- Lys584 (Lys301 in PDB 1lws chain A, CATH 3.10.28.10): proton shuttle (general acid/base)

Mechanism proposal 1 (rating 3 of 3): Protein splicing begins with an acyl rearrangement at the N-terminal junction where Cys 1 attacks the carbonyl carbon of the preceding residue forming a thioester intermediate. The nucleophilicity of the cysteine residue is increased by polarisation by Asn 76, which acts as a general base catalyst, and the transition state is stabilised by the backbone nitrogen of Gly 433. His 79 protonates the amide nitrogen of Cys 1 to promote breakdown of the tetrahedral intermediate to a thioester. Cys 455, activated by a zinc ion, nucleophilically attacks the same carbonyl carbon as Cys 1 causing release of Cys 1. Cyclisation of Asn 454 follows, with nucleophilic attack by the nitrogen activated by the carbonyl oxygen of Ile 434 on the carbonyl carbon, with the transition state stabilised by the zinc ion. On cleavage of the peptide bond His 453, activated by Zn, can act as a proton donor to Cys 455. Stabilisation is also provided by Asn 76 and Thr 78.
Step 1. 
References: Structural Insights into the Protein Splicing Mechanism of PI-SceI (PMID:10828056); Identification of Asp218 and Asp326 as the Principal Mg2+Binding Ligands of the Homing Endonuclease PI-SceI†,‡ (PMID:11123916); Crystal structure of the intein homing endonuclease PI-SceI bound to its recognition sequence (PMID:12219083); The monomeric homing endonuclease PI-SceI has two catalytic centres for cleavage of the two strands of its DNA substrate (PMID:10601013); Protein splicing: an analysis of the branched intermediate and its resolution by succinimide formation. (PMID:7988548); Protein Splicing Involving the Saccharomyces cerevisiae VMA Intein. THE STEPS IN THE SPLICING PATHWAY, SIDE REACTIONS LEADING TO PROTEIN CLEAVAGE, AND ESTABLISHMENT OF AN IN VITRO SPLICING SYSTEM (PMID:8703028)
